Text mining of the figure suggests these Homo sapiens genes: FADD, CASP8, RIPK1, RIPK3, NLRP3, CASP1, TRPM7, MLKL, IL1B, IL18, GSDMD, C2

Caption: CD95 stimulation and potential links with inflammasome activation. At least three molecular complexes could occur upon CD95 engagement to trigger either apoptosis (pink circle), inflammation (green circle), or necrosis (blue circle). Apoptotic and necroptotic complexes control each other and the inflammatory complex (red lines). Necroptosis and pyroptosis signaling pathways lead to the break of the plasma membrane. IAPs also control an additional complex and these members are known to participate in the TNF-R-mediated signaling pathway. The NLRP3 inflammasome, which is activated by signal 1 + 2 is depicted. (GsdmD = Gasdermin D).
Paper: Fas/CD95 Signaling Pathway in Damage-Associated Molecular Pattern (DAMP)-Sensing Receptors. Gael Galli, et al. Cells. 2022 May;11(9):1438. PMC9105874, F1
Pathway figure: Fas/CD95 Signaling Pathway in Damage-Associated Molecular Pattern (DAMP)-Sensing Receptors
